Organism: Homo sapiens
Assembly: Heterotetramer

Components:
1. IGHM (Immunoglobulin heavy constant mu, UniProt P01871), 2 copies
2. IGLC3 (Immunoglobulin lambda constant 3, UniProt P0DOY3), 2 copies

Reactome: R-HSA-983673
Evidence: biological system reconstruction evidence based on inference from background scientific knowledge used in manual assertion (ECO:0005547)
References: PMID 20176268

Complex: IgM - Ig lambda 3 immunoglobulin complex, constant regions
Complex Portal accession: CPX-6925
Also called: IgM antibody complex

Membrane-bound or secreted glycoprotein produced by B lymphocytes. In the recognition phase of humoral immunity, the membrane-bound immunoglobulins serve as receptors which, upon binding of a specific antigen, trigger the clonal expansion and differentiation of B lymphocytes into immunoglobulin-secreting plasma cells. Secreted immunoglobulins (also known as antibodies) mediate the effector phase of humoral immunity, which results in the elimination of bound antigens. The membrane-bound form is found in the majority of normal B-cells alongside with IgD. The soluble form, which represents about 30% of the total serum immunoglobulins, is found almost exclusively as a homopentamer. IgM and IgD molecules present on B cells have identical V regions and antigen-binding sites. IgM antibodies are associated with a primary immune response.

Properties: Immunoglobulins consist of two heavy (H) and two light (L) chain subunits. All subunits both contain extracellular constant and variable domains; the variable domains are omitted from this entry as they are unique to each B cell. The antigen binding site is formed by three regions of sequence variability (the complementarity determining regions, or CDRs) of one heavy chain pairing with the three CDRs of its associated light chain. The variable domains are assembled by a process called V-(D)-J rearrangement and can then be subjected to somatic hypermutations which, after exposure to antigen and selection, allow affinity maturation for a particular antigen. Thus, each immunoglobulin has two antigen binding sites with remarkable affinity for a specific antigen. Pentameric IgM is formed by single IgM units linking to each other by disulfide bonds in the CH4 region. The pentamer also contains a polypeptide chain, the J-chain (P01591), which is bound to two of the monomers by means of a disulfide bond. The J-chain facilitates secretion at mucosal surfaces.

Gene Ontology: plasma membrane (GO:0005886); adaptive immune response (GO:0002250); antigen binding (GO:0003823); immunoglobulin receptor binding (GO:0034987); IgM immunoglobulin complex (GO:0071753); B cell receptor signaling pathway (GO:0050853); extracellular space (GO:0005615)